Glycolysis in Prunus dulcis (Almond) (Amygdalus dulcis)

Class: Carbohydrate degradation

Sub-pathway: pyruvate from D-glyceraldehyde 3-phosphate
Step 3 of 5: 2,3-bisphosphoglycerate-independent phosphoglycerate mutase, UniProt O24246, EC 5.4.2.12
  (2R)-2-phosphoglycerate = (2R)-3-phosphoglycerate [RHEA:15901]
  Cofactors: Mn(2+)
  Location: Cytoplasm
